STAT2: pathway-derived functional interactions
Reactome functional interaction network. Organism: Homo sapiens.

STAT2 acts on [expression control, same complex, shared input] IRF9.
STAT2 acts on [expression control] ADAR, AGRN, BATF2, BCR, BST2, DDX60, DDX60L, DHX58, DTX3L, HIRA, HLA-E, IFI27, IFI6, IFIT1, IFIT3, IFIT5, IFITM1, IFITM2, IFITM3, IRF1, IRF7, ISG15, MX1, NMI, OAS1, OAS2, OAS3, PARP9, PI4KA, PLSCR1, PML, PRMT1, RIGI, RSAD2, SHFL, SP100, SP110, TAP1, THAP7, TRIM22, TRIM25, TRIM34, TXNIP, TYMP, USP18, ZC3HAV1, ZNF595, ZNF718.
STAT2 acts on and is acted on by [catalysis, expression control, same complex, shared input] STAT1.
STAT2 is acted on by [activation, catalysis, inhibition, same complex, shared input] IFNA1, IFNA10, IFNA14, IFNA16, IFNA17, IFNA2, IFNA21, IFNA4, IFNA5, IFNA6, IFNA7, IFNA8, IFNAR2, IFNB1.
STAT2 is acted on by [activation] CXCL12, CXCR4, EBI3, IL27, IL27RA, IL6ST, JAK2.
STAT2 is acted on by [catalysis, inhibition, same complex, shared input] JAK1.
STAT2 is acted on by [catalysis, same reaction] PTPN11, PTPN6.
STAT2 is acted on by [catalysis] CUL5, ELOB, ELOC, PTPN1, RBX1.
STAT2 is acted on by [expression control] STAT3.
STAT2 is functionally linked, without direction, to [activation, catalysis, inhibition, same complex, shared input] TYK2.
STAT2 is functionally linked, without direction, to [catalysis, inhibition, same complex, shared input] IFNAR1.
STAT2 is functionally linked, without direction, to [same complex, same reaction, shared input] RPS27A, SOCS1, SOCS3, UBA52, UBB, UBC.
STAT2 is functionally linked, without direction, to [same complex, shared input] IFNL1, IFNLR1, IL10RB, KPNA1, KPNB1, ST13.